# TYE7 regulon (part 2 of 2)

Organism: Saccharomyces cerevisiae S288c
Source: YEASTRACT+
Targets: 4551 genes: 407 with DNA binding evidence, 4479 with expression evidence, 335 with both
Sign: positive means that the factor raises the gene's expression

RPL24A, RPL30, CGR1, GET1, ERG4, LEU1, PMA1, COG7, EFM5, VMA7, THG1, RPS25A, ERV1, POP6, TIM21, RPL26B, YGR035C, ACB1, TAM41, SCM4, LST7, ERG25, VHT1, GID10, ENV11,
UPF3, SMD1, PRP38, SLX9, RPL11B, PDC6, DRN1, RRP46, TPC1, TEL2, NOP7, VMA21, VOA1, YGR117C, RPS23A, COG2, YGR122W, UTP8, SYF2, FHN1, PRE9, TPO2, THI4, NAT2, RPL24B,
CCM1, RSR1, CYS4, MTR3, GTR2, TRS65, ERG1, RNR4, TYS1, HGH1, CRH1, XKS1, CIR1, RPS0A, RSM27, GPI1, MRPL9, PET54, SMI1, PHO81, YHB1, MIC26, MPC3, NOP19, ENO1,
TNA1, APL6, BUD32, FOL2, EFG1, RTT102, RNH70, SCW4, UPA1, ERV29, BIO2, IMA1, MAL12, COS6, COS8, EFM1, MUP3, RPL8A, YHL017W, RPS20, OTU2, PRS3, YAP3, NEM1, RPL27A,
RPS27B, MYO1, VMA16, YHI9, SLT2, VMA10, DOG2, DOG1, INM1, CIC1, PAN5, RRP3, SSF1, NOP10, SAE3, LRP1, IPI1, RPF1, GEP4, ERP5, YHR112C, ORC6, LSM12, IGO2, SPL2,
YHR138C, YHR140W, RPL42B, RPC10, DCD1, IMP3, SPO16, LIN1, REC104, MPC2, SOL3, THP2, NMD3, ENO2, FMO1, SVP26, GND1, SSP1, UTP9, SET5, BAT1, CRG1, YHR210C, SOA1, YIL165C,
NIT1, AIM20, COA1, ESL1, RPL40A, REV7, TPM2, RRT14, POG1, QDR2, RPI1, RHO3, PRM5, HIS5, COX5B, HPM1, SHQ1, DPH1, FMC1, FYV10, BMT5, LYS12, YIL089W, SEC28, SER33,
RPS24B, RGI2, GPP1, RPL34B, SYG1, EMA17, EMC5, RPB3, RPL2B, SNL1, YIL014C-A, URM1, NAS2, IST3, STS1, MET28, FLO11, INA22, DAL1, DAL7, NRE1, YPS6, IMA5, YJL213W, LAA1,
RCY1, PRP21, ACO2, MBB1, ELO1, CDC6, RPS14B, RPL39, ATG27, RPL17B, RFA3, CPS1, TOH1, ERG20, QCR8, JJJ2, SSY5, FBP26, RPA34, RPB4, RPS21B, AIM23, LSM1, UTP10, PRM10,
YJL107C, IME2, PAM16, GSH1, CHS6, APS3, MAD3, RPC17, CTK2, SYS1, MRX12, SAG1, APL1, TDH2, MET3, PEX39, ILV3, BNA1, CPR7, URB2, POL32, ISY1, KCH1, HIT1, CDC8,
CCT5, YAE1, RFC2, HAM1, EAF6, EMC2, RPL43B, JJJ3, YUH1, AIM25, CPA2, NNF1, ILM1, RPS5, STR2, XPT1, SGM1, TTI2, MET5, HOM6, IPA1, MGM101, PGU1, YJR154W, AAD10,
COS5, YKL222C, COS9, URA1, TRP3, YKT6, SDS22, PRS1, RPL17A, COY1, STE3, LST4, TPO5, EBP2, MRPL38, MRP49, TPK3, KDX1, RPS27A, SRP102, GPM1, MRP8, SDH3, RCI50, SHE2,
PMU1, SRP21, OAC1, AAT1, GFA1, UTP11, CWP2, YJU3, RRP14, VMA5, SMY1, PSG1, AAN1, MUD2, YNK1, YET1, YKL063C, FBA1, NUP120, TMA19, PRI2, YKL033W-A, MAK11, ARC19, MRT4,
LAC1, CAP1, RPL14A, MET14, ECM9, VPS51, NTR2, RQT4, GMH1, DID2, RHO4, RPS21A, KTR2, LAS1, BET3, MET1, DRE2, MTD1, RPF2, NUP133, DAD2, TVP38, SRL3, RPL40B, SKG1,
SIR1, MHT1, MMP1, HSU1, YCT1, YLL054C, FRE6, COF1, LDB18, RNP1, RPL8B, ATG10, PRP19, RIX7, EMC6, YEH1, SOF1, ORC3, SFI1, CMS1, NSE1, PAM18, RLP24, TEN1, YLR012C,
GAT3, BRE2, PML1, MEU1, POM34, YEH2, IRC25, SDO1, RPL15A, YLR031W, RSC58, SMF3, NFG1, PDC1, RPS0B, MLO50, EMA19, FCF2, ERG3, RPL22A, SND2, SPC3, FYV7, RPL10, SRL2,
ARP6, SUL2, NYV1, HRT3, ICT1, MIM2, ERG27, LCL2, REA1, REX3, CCW12, YPS3, DIP2, ZRT2, SLX4, NHA1, DPH6, RMP1, SPE4, SMD3, PEP3, YLR162W, SEC10, RPS31, UPS2,
APS1, SAM1, RPL37A, NCW2, NMT1, NOP56, YKE2, FRE1, RSA3, UTP13, YLR225C, ADY4, CDC42, BNA5, GPN3, YEF3, SSP120, NDL1, VPS63, YPT6, RPS28B, PDR8, SEC22, CMG1, MCM5,
SMD2, DBP9, PUT7, ECI1, NNT1, YLR287C, RPS30A, COQ11, SEC72, YHC1, EXG1, HRI1, MET17, UBC12, CDA1, IMH1, EST2, BUD6, RPL38, TMA10, RPS25B, SGD1, FKS1, GAS2, RPL26A,
YLR345W, CIS1, DIC1, TAL1, ILV5, ADE13, VPS38, NMD4, YLR363W-A, RPS22B, ELO3, REH1, RPS29A, STE23, ART10, RPL31B, BLS1, CTR3, INA1, PUN1, VPS36, CDC73, URA4, RPN13, ATG17,
SPP382, IMD3, TSR2, RPS1A, ECM7, VMA6, RPL6B, SST2, PDP3, YLR456W, YLR460C, COS3, YML131W, PHO84, PML39, URA5, SEC65, GIM5, PRE8, DUS1, BET5, WAR1, RPL6A, ERV41, RPS1B,
MFT1, PIF1, OGG1, HUG1, SML1, SPC2, YML053C, PRM6, PRP39, VPS71, RCF1, RPS18B, RPS17A, OST6, RAD33, TRM12, YML003W, YPT7, AIM34, MVP1, ADI1, HXT2, BUD22, ERG5, SPO20,
PEX9, FMS1, UBC7, MSS1, TAP42, FAR8, ARP9, SUB1, YET2, ARA2, CSM3, FAR3, SEN15, RNA14, AVO2, ABF2, VPS20, YMR090W, SNZ1, SRT1, YMR103C, YPK2, ILV2, MED11, MGR3,
SHH3, NCW1, SAS2, DPI35, RPL13B, RPS16A, FDO1, HLJ1, FPY1, ADD37, RTP1, MRPS17, SPG5, MRPL24, ICY1, VTI1, ROT1, ERG12, DML1, EFR3, UBP8, MTF1, RRP5, RPS10B, RNH1,
DFG5, RNT1, RPL20A, COA6, FAA4, RKR1, HOR7, GFD1, TIF11, RSN1, TMA23, RRN9, RCE1, AEP2, RIT1, YKU70, MRPL33, JNM1, DYN3, ADE4, ADH2, SCW10, GAS1, NIP1, GLC8,
DIA1, YMR316C-A, YMR320W, YMR321C, SNO4, COS1, PFA3, FIG4, LEM3, ABH1, RPL18B, RIM21, MSB3, CUS2, HCH1, MET2, IST1, YIF1, ORC5, ATX1, DSL1, GIS2, TEX1, MPA43, RPA49,
CSL4, PDR16, JJJ1, CNM67, SQS1, SSU72, ADE12, PPN2, PEX17, MRX7, YNL208W, RIO2, RTT106, SLZ1, CHS1, DUG3, KAR1, PBR1, RPS3, MRPL22, NOP13, IBD2, RPL42A, IGO1, CUZ1,
GIM3, PGA2, LSM7, AAH1, FPR1, FYV6, NRK1, SPC98, RPC19, CYB5, NOP15, YAF9, RHO2, TOP2, TCB2, SNN1, END3, SWS2, RPL9B, GCD10, OCA2, COG5, YIP3, GPI15, NCE103,
BCL1, SIW14, HHF2, KTR5, ARK1, PYP1, ASI3, PET8, RLP7, DOM34, ATP23, MRPL50, MPP6, PPG1, ARC35, NOG2, BIO4, MNT4, FRE4, YNR061C, YNR065C, YNR066C, YNR068C, BSC5, COS10,
PAU20, YOL159C-A, CSS3, ZPS1, GRE2, DCP1, CTR9, NOP8, RRP40, CDC33, VPS68, YGK3, RPL25, TRM11, RPL18A, RRI2, SKM1, ITR2, TPT1, IZH4, WRS1, HMI1, MSH2, MHF1, ADH1,
REX4, BRX1, MDM20, MET22, ARG1, GPM3, AIM39, RRT8, LDS2, PSK2, PEX15, NGL1, RPS15, RPP2A, SMC5, TSR4, TOS7, CMK2, IRC10, IZH2, UTP23, TSR3, ERP4, YOR019W, SFM1,
PEP12, CYC2, CKB2, TOM6, RSB1, ETT1, TMC1, SGT1, CKA2, YOR062C, RPL3, ALG8, NRT1, UFE1, ATX2, DIA2, ARF3, RPS7A, KTR1, OST2, VAM3, RGS2, YOR111W, TRS33, PFY1,
ORT1, EFT1, BAG7, SIA1, THI80, SPP2, PDR5, SLP1, PET123, SME1, GET4, SEY1, SWT1, RPS28A, MED4, ALE1, MPC54, DCI1, RPS30B, SER1, IES4, SPR1, PEX27, SLK19, NOC2,
RET1, PTP2, RPB10, SAS5, RUD3, RCN2, ODC2, ISU2, MGE1, RPL33B, YOR238W, MET7, SSP2, PUS7, ESA1, APC5, TMA16, NAT5, SEC63, CDC31, RPN8, RBL2, CAF20, YOR283W, RDL2,
RRP36, MPD1, RPS10A, UAF30, YOR302W, CPA1, ISW2, BIL1, RRG7, RPL20B, SPS4, HSH49, GNT1, SNC2, VMA4, YOR338W, UBC11, TYE7, REV1, MSC6, SNX3, PDE2, PRT1, RAD17, RPS12,
GDH1, YOR385W, FDH1, SAM3, SAM4, PLC1, ACM1, DIM1, KEL3, HFI1, RPL36B, SRP68, CIN2, SUI3, VMA11, FAS2, ALG5, RPL1A, SAR1, LEA1, NIP7, SRP72, RKM1, YIG1, RPL7B,
APL5, MF(ALPHA)1, NIP100, MRX4, ATG29, PRM4, ATG5, PPT2, PXA1, NOP53, POC4, RPL33A, ISU1, RPL5, SPO19, KAP120, RNY1, TFB2, IDI1, DPC25, SSU1, RPS6A, YPL088W, YDC1, RPL21B,
ATP4, YPL071C, MUK1, VPS28, ALD6, MFM1, GRX5, SUR1, KTR6, OAZ1, ARL3, SGF11, NOP4, MET31, YFS1, SRL4, ERG10, SMA1, SKS1, RMI1, ECM23, ULP1, VTC3, TAF3, RET3,
TFC8, HAT1, PDH1, YPR003C, AIM45, SUT2, TIF6, ATP20, AGC1, EAF3, CCL1, YOP1, GLN1, TIF5, RPL43A, MAK3, JID1, FCY1, NOT5, LTP1, SUA7, SRP54, SNT309, RPL11A, FHL1,
COG4, YTH1, RPN7, RPC40, PIS1, MRI1, CLB5, RPS23B, SPN1, MSS18, KAR3, RRP15, TIF3, RHO1, MRP2, MET16, NUT2, JIP5, BET2, HDA3, AOS1, PZF1, RPO26, MLC2, HPA2,
YPR196W, SGE1, AI1, SNR86, OLI1, COX2, ECM1, FLC2, GCV3, CDC19, YAL037W, SAW1, MAK16, LTE1, MIX23, BNA4, ROX3, RPL32, RPL23A, ATG8, ILS1, RPS8A, PRS4, KIP1, SKT5,
PTH2, PTC3, YBL055C, SEC17, MOH1, RRT1, ECM13, ERD2, MRPL16, YBL036C, YBL028C, RPL19B, LSM2, POP8, LDB7, UTP20, HTA2, HTB2, GPI18, RCR1, UGA2, HHF1, YBR013C, GRX7, POA1,
RPL4A, PDX3, FMP23, RPS11B, REG2, TSC3, TRM7, YBR071W, ECM8, UBC4, MIS1, RPL19A, YBR085C-A, RFC5, POL30, GWT1, SIP4, ARG3, TRL1, SMC3, ARG2, NUP82, BNA3, TDH1, CHM7,
AIM22, BET4, YBR182C-A, YCL019W, YCL012C, YCR024C-B, YDR034C-D, YBL005W-B, SNR19, RDN18-2, RDN25-2, YDR034C-C, YDR098C-B, YDR098C-A, YDR170W-A, YDR210C-C, YDR210W-A, YDR261C-C, YDR316W-B, YDR316W-A, YDR365W-B, YDR365W-A, YDR524C-B, YER160C, YER138C,
YFL002W-A, YGR161C-D, YGR027W-B, YGR038C-A, YGR038C-B, TLC1, YGR027W-A, YGR161C-C, LSO2, YHL009W-B, YHL009W-A, SNR11, YJR027W, YJL113W, YJL114W, LLP1, YLR157C-B, SNR14, YKL068W-A, RDN37-2, YLR035C-A, TAR1, HSK3, YLR154C-G, YLR157C-A,
RRT15, YLR227W-B, YLR227W-A, YLR256W-A, YLR264C-A, DPA10, YLR410W-A, YML045W, YML039W, YML040W, YMR045C, YMR315W-A, SNR10, YNL277W-A, YNL284C-A, YNL284C-B, EMT2, KSH1, YOL103W-B, YOL103W-A, MIP6, YOR142W-B, YOR142W-A, YOR192C-A, YOR343W-B,
YOR343W-A, YPL257W-A, YPL257W-B, YPR158C-D, YPL060C-A, LSR1, SPO24, YPR137C-B, YPR137C-A, YPR158C-C, YPR158W-A, YAL037C-A, YBL005W-A, YBR012W-A, MNC1, 15S_RRNa, 21S_RRNa, SNR30, SNR35, SNR37, SNR4, SNR42, SNR45, SNR67, SNR69,
SNR71, YBR012W-B, YCL020W, YDR210C-D, YDR210W-B, YDR261C-D, YDR261W-A, YDR261W-B, YFL002W-B, YGR161W-A, YGR161W-B, YHR214C-B, YJR029W, YLR410W-B, YML045W-A, YMR046C, YMR050C, YMR051C, YNL054W-B, YOR192C-B, YOR192C-C, YPR158W-B, YNCE0022C, YNCK0010W, SCR1,
MIN6, YBL100W-A, YBL100W-B, ADF1, YDR524W-C, WIP1, MIN7, YLR146W-A, YPR145C-A, YPR170W-B, RDN18-1, RDN25-1

RNA-seq analysis - TF Over-expression vs WT (indirect evidence; PMID 35643525). Strain s6. Condition: Strains sequentially activated on 2% YPD agar, aerobically propagated in 5% YPD, and 0.5 g DCW cells were inoculated into 10% YPDX medium (10 g/L yeast extract, 20 g/L peptone, 60 g/L glucose, and 40 g/L xylose, pH 5) for incubation at 35 °C with agitation in a 300-mL conical flask, with supplementation of acetic acid (2.4 g/L) and furfural (1.9 g/L) for 7 h. Transcription factor gene overexpression. Genes positively regulated (1624):
TIM12, PHO5, YBR096W, VPS15, YMC2, CMD1, ALG1, YSA1, MUD1, GRS1, MRPL36, OPY1, YBR138C, MAK5, SUP45, ADH5, APD1, RPB5, IFA38, YSY6, ARL1, UBS1, TYR1, PEX32, SWD3,
ECM31, RPS6B, SMP1, YPC1, YBR184W, GDT1, RPS9B, RPL21A, AIM4, PGI1, YBR197C, ERV15, AME1, ATG12, PCS60, TDP1, DAD3, ABD1, ERT1, YBR242W, SRB6, TRS20, RIB5, POP4, SHG1,
YBR259W, MIC12, MRPL37, DPB3, MRPL27, APM3, BSD2, VBA2, PCA1, PHO89, MAL33, MAL32, COS2, KRR1, PBN1, GRX1, MXR2, RRP7, YCL021W-A, LEU2, DCC1, YCL002C, RER1, CDC10, MRPL32,
YCP4, CIT2, RVS161, ADP1, CTO1, SRD1, MAK32, MAK31, HTL1, SLM5, RHB1, RIM1, RPS14A, RRP43, RBK1, PHO87, MATALPHA2, YCR043C, PER1, BUD23, ARE1, YCR050C, ACL1, TAH1, SSK22,
YCR090C, OCA4, HMRA2, YCR099C, EMA35, YCR101C, COS7, AAD4, YDL241W, YPD1, GYP7, OST4, DTD1, RRI1, SHR3, NHP2, RPL35A, YDL186W, RPL41A, YDL177C, FAP7, CDC36, SAS10, NOP14, RPN5,
CRD1, SCM3, ARF2, RPL35B, RDI1, RPL41B, SRF1, EXP1, HEM25, NUP84, IWR1, YDL114W, KIN28, MSS2, QRI7, DUN1, SNU23, SRP14, UBX3, YDL085C-A, RPS16B, RPP1A, RPL31A, BRE1, YET3,
CBS1, IDP1, PEX19, SYO1, RPS29B, RAD59, USO1, LHP1, MRP10, MTF2, PRP11, MRX9, DIA3, GPM2, ERP3, TSC13, APC11, PTC1, NHP10, YRB1, MAF1, TRP1, GAL3, RAD61, DAD1,
DAS2, FAL1, SES1, LYS14, ENA5, ENA1, RSM10, NRG1, VMS1, TPI1, DET1, TGL2, UBC5, AIM7, RPS13, RRG1, DOS2, PAA1, SNF11, PPH3, VPS41, STN1, TVP23, RRP1, SLU7,
GRX3, BMH2, TVP15, FOB1, ALT2, YDR114C, MRX14, APC4, DPB4, FIN1, YDR131C, RGP1, RUB1, GIR2, HOM2, NBP2, CWC15, SEC5, TAF10, UBC1, CSN9, NVJ3, SAS4, ATC1, UPS3,
RVB1, HST4, MSS116, CAB5, RKM2, SPC19, RAV2, YDR209C, GCD6, TCP1, CRF1, HTB1, ADK1, COX20, PRP42, FMN1, MRPL7, SNU56, AMD2, YDR248C, YDR249C, BTT1, MET32, RKM4, SWM1,
EXG2, PEX10, HEL2, MSW1, GLO2, RNH202, RRP45, PHM6, MRX10, DPP1, ZIP1, MGP12, NSE3, RTT103, BFR2, PRO1, PFU1, PMT7, TFB1, SSF2, IPK1, OMS1, HIM1, YFT2, PEP7,
SKP1, MRX8, MRPS28, FCF1, PAL1, YPS7, ATP22, SPC110, SEM1, KEI1, YPR1, DXO1, CTS2, FRQ1, PHO92, LSM6, SDH6, COI1, NKP1, EFT2, MUS81, NCB2, URH1, RPB7, STE14,
RRP17, RPL12B, RPN9, BNA7, GPI17, PPM1, LRS4, RPS17B, UTP6, RPS18A, TLG1, SDC1, RPL27B, PRP3, JIP4, KRE2, VPS60, RIB3, RSM28, PUF6, RPL37B, LPP1, SMT3, SLF1, EMI2,
GRH1, URC2, CAB1, KRE28, STL1, FDC1, IRC4, YDR541C, RMD6, DLD3, YEL068C, AVT2, PCM1, RPL12A, VMA8, TCA17, BUD16, VMA3, URA3, TIM9, YEA6, NOP16, FMP52, PAC2, TMA20,
NTF2, YER010C, SBH2, YAT2, CHO1, SPO73, CAJ1, ISD11, RSM18, HMF1, CEM1, GPP2, ICL1, RRT13, RNR1, VTC1, RPS24A, YOS1, YER076C, MRX1, SBH1, IES5, RPS8B, MAM1, GLE2,
LSM4, RPL23B, YCK3, NSA2, RPS26B, GDI1, YER137C, RTR1, EMP65, MAG1, SPT15, YER152C, OXA1, BUR6, GCG1, CCA1, ADK2, GRX4, YER186C, YER188W, COS4, SWP82, EMP47, FMP32, SEC53,
RPL22B, CAF16, GYP8, SMX2, SEC4, MSH4, DEG1, LOC1, SAD1, YFR006W, IOC3, PES4, HIS2, SMC2, RPL2A, RPL29, KEG1, IRC6, BNA6, KGD4, COS12, MNT2, ADH4, HXK2, RMR1,
PDE1, BRR6, RAI1, TAD1, KAP114, EMC4, COG1, BOL2, EMP24, RPS26A, YGL185C, SPO74, YRB30, YIP5, YGL159W, AMS1, LYS5, TIP20, MRF1, YGL138C, MRM2, RPL1B, CEG1, MON1, RPS2,
GPG1, SNF4, RPL28, YGK1, USE1, YGL088W, MAD1, MIY3, YGL081W, RPB9, MNP1, DUO1, PKP2, ERV14, TYW3, ALG13, DST1, RPL24A, RPL30, CGR1, CWH41, ERG4, LEU1, COG7, EFM5,
VMA7, THG1, YGR025W, YGR026W, RPS25A, MSP1, ERV1, POP6, TIM21, RPL26B, YGR035C, TAM41, MUP1, LST7, SPT4, VHT1, ENV11, UPF3, SMD1, PRP38, MRP13, RPL11B, PDC6, DRN1, RRP46,
TPC1, TEL2, NOP7, VMA21, VOA1, YGR117C, RPS23A, COG2, YGR122W, UTP8, SYF2, PHB1, PRE9, THI4, NAT2, RPL24B, GPC1, CCM1, GTO1, MTR3, MRPS35, TRS65, PEX35, YIP1, RNR4,
CRH1, HIP1, XKS1, PMT6, MVB12, CIR1, RPS0A, RSM27, GPI1, MRPL9, PET54, SMI1, BNS1, NAS6, MIC26, MPC3, CPD1, MTM1, TNA1, BUD32, SAY1, FOL2, EFG1, RNH70, UPA1,
BIO2, MAL12, COS6, COS8, ARN2, EFM1, VMR1, RPL8A, YHL017W, RPS20, YLF2, OTU2, PRS3, LAG1, NEM1, RPL27A, VPS29, RPS27B, MYO1, VMA16, YHI9, VMA10, NCP1, DOG2, DOG1,
INM1, CIC1, RRP3, SSF1, DYS1, NOP10, NMD2, SAE3, LRP1, RPF1, YNG2, HXT1, ERP5, YHR112C, APE4, COX23, ORC6, LSM12, CIA2, IGO2, NSG1, SPL2, YHR138C, RPL42B, RPC10,
MRPL6, IMP3, SPO16, LIN1, TDA11, MPC2, SOL3, NMD3, SPC97, FMO1, SVP26, GND1, SSP1, CTF8, UTP9, AIM18, AIM46, RPS4B, SET5, CRG1, YHR210C, RPL40A, REV7, TPM2, RRT14,
AYR1, QDR2, RHO3, PRM5, HIS5, COX5B, HPM1, SHQ1, DPH1, FMC1, FYV10, BMT5, LYS12, YIL089W, AVT7, SEC28, PCI8, RPS24B, ARC15, RGI2, GPP1, RPL34B, EMA17, EMC5, HIS6,
RPL2B, SNL1, MNT3, EST3, URM1, NAS2, BET1, YIL001W, IST3, STS1, YAP5, INA22, DAL4, DAL7, YPS6, IMA5, HXT8, LAA1, NCE101, PRP21, MBB1, ELO1, RPS14B, RPS22A, RPL39,
PFD1, ATG27, RPL17B, RFA3, CPS1, TOH1, ERG20, QCR8, JJJ2, FMP33, SSY5, FBP26, RPA34, RPB4, YUR1, RPS21B, AIM23, NIT2, LSM1, ALB1, YJL107C, PAM16, CHS6, MRPL49, RNR2,
APS3, MAD3, RPC17, CTK2, SYS1, MHO1, TDH2, MET3, SPC1, PEX39, GPI14, ILV3, MDE1, BNA1, CPR7, PET191, POL32, ISY1, RAD7, KCH1, HIT1, CDC8, APS2, MNN14, NTA1,
YAE1, RFC2, HAM1, EAF6, TMH11, EMC2, RPL43B, SFC1, JJJ3, YUH1, AIM25, RSM26, ABM1, RPS5, XPT1, MCM22, TTI2, HOM6, IPA1, PMT4, MGM101, PGU1, COS5, COS9, SRY1,
URA1, YRA2, CBT1, YKT6, HYM1, LOT5, RPL17A, COY1, EBP2, MRPL38, MRP49, TPK3, KDX1, RPS27A, SRP102, GPM1, NNR2, RPC25, RCI50, PMU1, SRP21, OAC1, VPH2, UTP11, MTC2,
CWP1, YJU3, YKL091C, RRP14, VMA5, SMY1, PSG1, AAN1, YKL069W, YNK1, YET1, FBA1, TOA2, NUP120, CSE4, PRI2, YKL033W-A, MAK11, ARC19, CCE1, MRT4, LAC1, CAP1, RPL14A, MRP17,
DID4, MET14, ECM9, RQT4, DID2, UIP5, RPS21A, UTP30, KTR2, LAS1, BET3, AIM29, VPS501, TRZ1, RPF2, NUP133, MRPL20, TVP38, SRL3, RPL40B, PCK1, YCT1, YLL054C, COF1, RNP1,
IRC19, EMC6, SOF1, ORC3, SFI1, CMS1, NSE1, PAM18, TEN1, LOT6, YLR012C, BRE2, PML1, POM34, SDO1, RPL15A, YLR030W, SMF3, PDC1, RPS0B, EMA19, FCF2, OSW2, RPL22A, SND2,
SPC3, FYV7, RPL10, SRL2, ARP6, SMC4, NYV1, HRT3, MIM2, REX3, YLR108C, YLR122C, DPH6, RMP1, SPE4, SMD3, PEP3, PCD1, MAS1, SEC10, RPS31, NCW2, NOP56, YKE2, RSA3,
YLR225C, CDC42, BNA5, EST1, LIP2, ARV1, GPN3, SSP120, SYM1, NDL1, VPS63, YPT6, RPS28B, PDR8, BOP2, SEC22, CMG1, MCM5, SMD2, DBP9, PUT7, ECI1, NNT1, YLR287C, RPS30A,
COQ11, SEC72, YHC1, EXG1, HRI1, CDA1, IMH1, MRPL15, RPL38, YLR326W, TMA10, RPS25B, RPL26A, YLR345W, DIC1, NIT3, TAL1, ADE13, VPS38, NMD4, YLR363W-A, RPS22B, SWC7, VAC14, RPS29A,
STE23, RPL31B, CTR3, PUN1, VPS36, CDC73, RPN13, ATG17, IMD3, TSR2, CAR2, RPS1A, SIR3, ECM7, VMA6, RIF2, YLR456W, COS3, YML131W, PML39, URA5, GIM5, DAK1, ITT1, ERV41,
RPS1B, MFT1, YML053C, VPS71, YMD8, CGI121, AMD1, RPS18B, RPS17A, APT1, UNG1, CVM2, OST6, ERV25, RAD33, MRPL39, TRM12, GLO1, YML003W, YPT7, AIM34, ADI1, SEC59, BUD22, STB4,
FMS1, MAC1, UBC7, MSS1, CSI1, YMR027W, TAP42, FAR8, IMP2, ARA2, IOC4, FAR3, SEN15, RNA14, ABF2, VPS20, ADH3, VBA1, YMR090W, SNZ1, ATP25, YMR099C, YMR103C, HFD1, ASC1,
SHH3, NCW1, SAS2, DPI35, JLP2, RPS16A, FDO1, IMP1, YMR155W, AIM36, ATG16, PAH1, CEP3, FPY1, CTL1, ADD37, RTP1, MRPS17, SPG5, MRPL24, YMR196W, VTI1, ROT1, PFK2, YMR209C,
DML1, EFR3, UBP8, MTF1, RPS10B, TRI1, DFG5, RPL20A, ADG3, COA6, HOR7, TIF11, TMA23, RRN9, URA10, RCE1, PRM15, AEP2, RIT1, YKU70, MRPL33, ABZ2, GOT1, JNM1, DYN3,
DIA1, YMR316C-A, COS1, PFA3, FIG4, ABH1, RPL18B, RIM21, MSB3, MRPL10, MET2, IST1, ORC5, ATX1, DSL1, GIS2, TEX1, RPA49, LAP3, SIN4, CSL4, CNM67, ADE12, MRX7, RIO2,
RTT106, SLZ1, CHS1, KAR1, RPS3, MRPL22, NOP13, FMP41, IBD2, RPL42A, IGO1, GIM3, PGA2, AAH1, THO2, SRV2, FPR1, FYV6, TOM22, MRP35, RPC19, NOP15, YAF9, AVT4, MIC27,
RHO2, TOP2, END3, SWS2, TOM7, RPL9B, GCD10, YNL058C, OCA2, COG5, LAP2, YIP3, COG6, YNL040W, NCE103, SIW14, HHF2, PYP1, ASI3, RLP7, DOM34, SWM2, MPP6, ARC35, MRX15,
BIO3, MNT4, YNR061C, YNR065C, YNR066C, YNR071C, CSS3, ZPS1, DCP1, PSF3, CTR9, CDC33, VPS68, RPL25, SMF1, RPL18A, RRI2, PTH4, SKM1, ZEO1, ITR2, TPT1, WRS1, ATG34, REX4,
BRX1, MDM20, NUF2, MET22, GPD2, AIM39, GSH2, PEX15, NGL1, PRE6, MSE1, MDM38, LAG2, TSR4, TOS7, PFA4, IZH2, PHO80, ALG6, UTP23, TSR3, AUS1, ERP4, YOR019W, SFM1,
PEP12, CKB2, GLO4, IRC23, TOM6, DBP5, ETT1, NOB1, CKA2, YOR062C, RPL3, ALG8, NRT1, YOR072W, UFE1, ATX2, VPS21, ARF3, RPS7A, YOR097C, KTR1, OST2, PIN2, YOR105W, VAM3,
TRS33, PFY1, UBP2, CAT5, ORT1, SPP2, MRPL23, SLP1, PET123, SME1, DDP1, GET4, SEY1, SWT1, RPS28A, MED4, ALE1, MPC54, DCI1, RPS30B, SER1, IES4, SPR1, ULS1, PEX27,
SLK19, BFR1, NOC2, RET1, RPB10, SAS5, RUD3, RCN2, ODC2, MKK1, MGE1, KIN4, RPL33B, YOR238W, MET7, PUS7, ESA1, DGA1, APC5, TMA16, NAT5, SEC63, OSW1, CDC31, RPN8,
VPH1, CAF20, RFM1, YOR283W, RDL1, RDL2, RRP36, MPD1, YOR289W, RPS10A, UAF30, YOR302W, CPA1, BIL1, RRG7, RPL20B, HSH49, GNT1, PRO2, SNC2, VMA4, TYE7, MSC6, SNX3, PDE2,
PRE10, RAD17, RPS12, YOR385W, SAM3, SAM4, PLC1, ACM1, DIM1, HFI1, GAL4, SRP68, CIN2, SUI3, VMA11, CET1, ALG5, GRE1, RPL1A, CBP3, LEA1, NIP7, IPL1, RKM1, YIG1,
CSM4, ETL1, APL5, TRE1, SPT14, NIP100, ATG29, SET6, PRM4, ATG5, PPT2, PXA1, NOP53, KES1, POC4, RPL33A, ISU1, RNY1, TFB2, IDI1, GDE1, EEB1, SSU1, RPS6A, RLM1,
YPL088W, YDC1, RPL21B, ATP4, GPI2, YTA6, YPL071C, MUK1, HTC1, VPS28, CWC27, MFM1, GRX5, KTR6, OAZ1, SGF11, SSN3, EGD1, SRL4, SKS1, VTC3, TAF3, RET3, TFC8, SNF8,
HAT1, YPR003C, AIM45, HAL1, ICL2, REC8, MRX21, TIF6, DSS4, AGC1, EAF3, CCL1, YPR027C, NTO1, RPL43A, MCM16, ARO7, YPR071W, NOT5, LTP1, OPY2, YPR078C, YPR099C, MRPL51, SNT309,
RPL11A, COG4, YTH1, RPN7, GLD1, RPC40, PIS1, RRG8, MRI1, CLB5, AXL1, NAT3, RPS23B, MSS18, KAR3, RRP15, YPR148C, KRE6, RHO1, BET2, HDA3, AOS1, PZF1, RPO26, MLC2,
YPR195C, SGE1, SNR82, BDH1, ECM1, GPB2, FLC2, CDC19, YAL037W, SAW1, MAK16, ATS1, NTG1, SWD1, PAU7, MIX23, SFT2, BNA4, RPL32, MRP21, TEL1, RPL23A, ATG8, ILS1, RPS8A,
PRS4, KIP1, SKT5, PTH2, PTC3, YBL055C, SEC17, MOH1, RRT1, FUI1, ERD2, MRPL16, YBL036C, YBL029C-A, YBL028C, RPL19B, LSM2, POP8, FUS3, LAA2, LDB7, HTB2, ECM15, GPI18, RCR1,
UGA2, IPP1, YBR013C, GRX7, GAL7, POA1, ETR1, PDX3, CSG2, QDR3, FMP23, REG2, YBR053C, MRX18, UBP14, TSC3, TRM7, BAP2, TAT1, YBR071W, ECM8, YBR085C-A, RFC5, POL30, EXO70,
PSF2, ARG2, YJL068C, NUP82, CHM7, AIM22, YJL043W, NUP192, MAD2, YCL019W, YCL012C, YDR034C-D, MHF2, YBL005W-B, YDR034C-C, YDR098C-B, YDR098C-A, YDR170W-A, YDR210C-C, YDR261C-C, YDR316W-B, YDR316W-A, YDR365W-B, YDR365W-A, YER160C,
IMP21, YER138C, YER137C-A, YER159C-A, YFL002W-A, YGR161C-D, YGR027W-B, YGR038C-A, YGL188C-A, YGR038C-B, YGR027W-A, YGR161C-C, YHL009W-B, YHL009W-A, SNR11, YHR175W-A, CMI7, YJR027W, YJR028W, MCO6, YJL113W, YJL114W, YJR026W, YLR157C-B, LYS21,
YLR035C-A, YLR157C-A, YLR227W-B, YLR227W-A, YLR256W-A, DPA10, YLR410W-A, YML045W, YML039W, YML040W, YMR045C, YSF3, YMR315W-A, SNR10, YNL277W-A, YNL284C-A, YNL284C-B, EMT2, YNL054W-A, YOL103W-B, YOL164W-A, YOL103W-A, YOL038C-A, MIP6, YOR142W-B,
YOR142W-A, SNR13, YOR192C-A, YOR343W-B, YOR343W-A, YPL257W-A, YPL257W-B, YPR158C-D, COA2, YPL060C-A, SPO24, YPR137C-B, YPR137C-A, YPR158C-C, YPR158W-A, YBL005W-A, YBR012W-A, MNC1, AAP1, SNR30, SNR31, SNR34, SNR35, SNR37, SNR4,
SNR42, SNR6, SUP17, SUP19, SUS1, YBR012W-B, YCL020W, YDR210C-D, YDR210W-B, YDR261C-D, YDR261W-A, YDR261W-B, YFL002W-B, YGR161W-A, YGR161W-B, YGR161W-C, YHR214C-B, YHR214C-C, YJR029W, YLR410W-B, YML045W-A, YMR046C, YMR050C, YMR051C, YNL054W-B,
YOR192C-B, YPR158W-B, YNCF0011C, YNCM0019W, YNCE0025C, YNCD0017W, YNCE0022C, YNCG0008W, YNCK0004W, YNCF0004C, YNCO0008W, YNCG0037W, YNCJ0015W, YBL100W-A, YBL100W-B, WIP1, MEO1, YCL048W-A, CMI8, DPC13, YGL194C-A, YLR146W-A, YPR145C-A, YPR170W-B

RNA-seq analysis - TF Over-expression vs WT (indirect evidence; PMID 35643525). Strain s6. Condition: Strains sequentially activated on 2% YPD agar, aerobically propagated in 5% YPD, and 0.5 g DCW cells were inoculated into 10% YPDX medium (10 g/L yeast extract, 20 g/L peptone, 60 g/L glucose, and 40 g/L xylose, pH 5) for incubation at 35 °C with agitation in a 300-mL conical flask for 7 h. Transcription factor gene deletion. Genes negatively regulated (1515):
FES1, VID24, IML3, AIM3, CYC8, RAD16, TKL2, TFC1, TPS1, VMA2, AGP2, ATG42, ARA1, SPP381, RIB7, ICS2, AMN1, EXO5, SSE2, NPL4, SMY2, EHT1, FZO1, DTR1, PCH2,
MED8, YBR197C, TAF5, BEM1, MCM7, DUR12, NGR1, SDS24, PYC2, PDB1, YBR225W, ROT2, PBP2, VVS1, RRT2, SPO23, MRPS5, MTC4, TAE1, SHM1, YPT10, TSC10, REI1, SLM6, HSM3,
PPS1, SAF1, YBR284W, APE3, SNF5, CTP1, PRD1, LRE1, KTA1, SPS22, EMC1, MGR1, PDI1, YCL042W, GLK1, GID7, GFD2, LSB5, STE50, BIK1, RNQ1, FUS1, AGP1, KCC4, NFS1,
BUD3, GBP2, SGF29, STP22, PGS1, HSP30, YCR022C, YCR023C, NPP1, SYP1, IMG1, BUD23, ARE1, RSC6, YIH1, TVS1, HCM1, RAD18, SED4, ATG15, CPR4, SOL2, PAT1, SRB8, TUP1,
ABP1, FIG2, KIN82, MSH3, CDC39, HXT15, BRE4, PTP1, WHI4, HBT1, FMP45, CDC13, YDL218W, GDH2, PRR2, UGA4, CWC2, RTN2, ACK1, MRPL11, TRM8, YDL199C, ASF2, SEC31, SNF3,
NUS1, UFD2, PPH22, VMA1, MRX19, INH1, UGX2, SFA1, NRP1, ENT1, DHH1, STE7, ATG9, YDL144C, BPL1, RPO21, YDL129W, VCX1, PCL2, CDC48, YDL124W, SNA4, UBP1, CYK3, YDL109C,
PMT1, PMT5, ASM4, LUC7, YDL086W, NDE2, RPL13A, THI3, MRK1, AHK1, TSR1, MCH1, KNH1, STP4, SIT4, NPC2, RTK1, GPD1, RPN4, OSH2, CDC7, NOP1, SLX5, MED2, NTH1,
RCR2, SOK1, SNQ2, EHD3, HEM12, DOA4, FMP16, TPS2, SED1, DNF2, GIS1, KIN1, INO2, YDR124W, ECM18, SAC6, SAN1, SWI5, KGD2, NUM1, ENT5, SSY1, SEC1, STB3, HSP42,
SUP35, ARG82, RSM24, NGG1, CCT6, NUP42, REF2, COQ4, MSC2, EBS1, UME6, MSS4, ADR1, SIR4, IVY1, HEM1, LYS4, YDR239C, PEX5, TRS23, VHS1, HSP78, YDR262W, DIN7, MTH1,
INM2, MHR1, ATP5, CFT1, SUM1, RAD34, SWA2, MRPL35, UBX5, SWR1, YDR338C, HXT7, HXT6, HXT3, MRP1, EAF1, BCS1, ARH1, RVS167, SAC7, SPT3, MRP20, PDR15, SIZ1, SIP1,
SNX41, CYM1, NPL3, PPZ2, THI74, ADA2, TSA2, STP1, SPP41, UGO1, YDR476C, SNF1, PHO8, PAC11, PKH1, ITR1, SEC20, PLM2, PSP1, GNP1, SMT3, SDH7, EMI2, AGE1, API2,
HLR1, HSP31, FIT1, YRF1-1, YEL077C, YEL073C, DSF1, HXT13, CAN1, MAK10, AFG1, RML2, GTA1, GDA1, RAD23, ANP1, SPF1, ECM10, YEL025C, YEL023C, GTT3, VAC8, GLC3, MIT1, YND1,
SEC3, PRP22, AFG3, ISC1, GPA2, PRO3, MIG3, FIR1, ZRG8, YER034W, ARB1, GLN3, YEN1, PCL6, FCY21, THO1, RGI1, MOT2, ICP55, YER079W, GET2, AIM10, DOT6, PTC2, AIM11,
RAD51, AST2, SSA4, TMN3, BOI2, SLX8, AVT6, SCS2, YER121W, DSE1, RSP5, SAK1, COX15, SCC4, SPI1, YER158C, RAD4, GCG1, CHD1, RPH1, BRR2, FMP10, YER189W, YRF1-2, YFL066C,
THI5, AQY3, OTU1, LAM5, ACT1, TUB2, RPO41, MOB2, MIL1, RIM15, AGX1, CAK1, BUD27, LPD1, MDJ1, YFL015C, HSP12, IES1, BLM10, YFH7, GCN20, UBP6, GSY1, AIP5, IGD1,
FAB1, LSB3, CDC14, PTR3, RRT5, QCR6, PHO4, YFR035C, SAP155, DUG1, MRX20, RMD8, RET2, HXK1, HFM1, RTF1, HAP2, MTO1, YGL235W, ADE57, SAP4, SHE10, EDC1, MDM34, KIP3,
CLG1, VAM7, SIP2, CHC1, POX1, KEX1, MCM6, YIP4, MDS3, IME4, CDC55, GTS1, MPT5, XRN1, NUP49, INO80, YGL149W, RRT6, ITC1, SOH1, NAB2, PRP43, CDC20, YGL114W, RMD9,
ARC1, VPS73, SEH1, LSG1, SCY1, DBP3, HNM1, HSF1, AFT1, NPY1, SGF73, MRH4, PUS2, YBP2, SDS23, ALG13, SCW11, PUF4, PDR1, RPN14, CDH1, TFG2, PRP18, STF2, SEC9,
NMA2, SNU71, MSB2, UGA1, DPC29, MTL1, GSC2, CAX4, ORM1, BUD9, RME1, YGR045C, UFD1, YGR050C, YGR054W, RSC1, ART5, ROM1, PEX8, PAC10, YGR079W, GCD2, CTT1, YGR111W, SHY1,
NUP57, MEP1, YGR127W, YGR130C, VPS62, BTN2, SKN1, PTI1, NSR1, CLC1, PSD2, MSM1, CBP4, ATF2, TIM13, UBR1, SNG1, YGR201C, ADE3, YGR210C, ZPR1, SLI1, RTA1, TOS2, HSV2,
AZR1, AMA1, SPG1, YGR237C, YAP1802, LSC2, SOL4, MGA1, RIE1, COQ6, GND2, RAD2, YGR266W, HUA1, YTA7, PXR1, YOR1, YHL050C, SBP1, GUT1, ECM29, OCA5, WSC4, RIM101, YHL026C,
NPR3, AIM17, APM2, DUR3, ETP1, STE20, YHL005C, MRP4, HSE1, OSH7, LEU5, TCD1, GPA1, SOD2, TDA3, DIA4, SPO13, MAS2, RPN1, DAP2, YHR033W, BRL1, BCD1, SRB2, YHK8,
SMF2, RSC30, CPR2, MED6, FYV4, GIC1, RPP1, TRM5, PCL5, ERG7, LAM4, KSP1, SAM35, STE12, NAM8, RTC3, GAR1, HXT4, PAL2, SFB3, GRE3, YPT35, TRR2, CTM1, UBA4,
BZZ1, NDT80, ARP1, ECM14, WSS1, YCK1, DSE2, SKG6, PEX28, KEL1, PRP8, MTG2, ROF1, STB5, RGD3, GPI16, LNP1, MDM31, NVJ1, RPN10, PPX1, SMN1, MNL1, SCH9, SKN7,
IMD2, YHR219W, YIL177C, CSS1, BNR1, UBP7, GUT2, RRD1, PAN6, TMA108, OM45, VHS2, FKH1, ASG1, TAO3, KGD1, SIM1, NUP159, HOS4, SEC24, PFK26, MOB1, XBP1, AIM19, YIL086C,
SDS3, RCI37, HOP1, MAM33, RNR3, SNP1, VHR1, YIL055C, PCL7, MET30, PIG2, PKP1, GVP36, PRM2, CST6, BCY1, ULP2, TIM44, VID28, PDR11, TIR3, YIA6, EPS1, INP51, MPH1,
AIM21, PAN1, DSN1, VLD1, DAL81, MND2, IRC24, HYR1, YJL225C, UBP12, SOP4, SWE1, ATG36, RBH1, ATP12, SWI3, KRE9, SET2, TPK1, YJL163C, PIR5, HSP150, INO1, DAS1, IDS2,
ROQ1, TIM17, IRC9, YAK1, GLG2, LCB3, MRS3, YJL132W, PBS2, RPE1, YJL118W, NCA3, ASF1, CCT7, MEF2, BCK1, BBC1, MPS3, TPH3, CCT8, CYR1, AVT1, TMA22, YJR015W, ESS1,
TES1, REC107, RAV1, RAD26, GEF1, SSC1, TAH11, OSM1, PTK2, TOR1, OPI3, MOG1, CDC11, MIR1, JSN1, BUD4, IME1, YJR096W, YJR098C, URA8, ECM27, RSM7, YJR115W, TDA4, STE24,
ATP2, IBA57, YJR124C, RSF2, IML1, PMT4, YJR146W, HMS2, BAT2, YJR149W, DAN1, FRE2, OXP1, UBA1, EAP1, MNN4, PTK1, PEX1, MIA40, MST1, DPH2, FAT3, NNK1, KKQ8, PIR1,
RSM22, MCR1, SDH1, AVT3, RPT1, TGL1, CTK1, MYO3, PGM1, SSH4, DGR2, PRR1, HAP4, SEG2, APE1, YPF1, YKL097C, MBR1, CAB3, SRX1, MDH1, TEF4, NUP100, MNR2, MSN4,
OAR1, DEF1, ASK1, SFK1, ANR2, PTM1, RGT1, AIM26, UGP1, TUL1, IXR1, TFA1, GPX1, PAN3, SKA1, CDC16, SPT23, HCS1, ATP7, UFD4, BYE1, AUR1, VPS1, YKR005C, MEH1,
RSC4, FOX2, YKR015C, YKR018C, IRS4, CAF4, GAP1, YKR041W, UTH1, YKR045C, NAP1, FMP46, TRK2, DYN1, GLG1, GPT2, YKR075C, ECM4, MSA2, TGL4, SRP40, YLL067C, YLL066C, VPS13, FRA1,
HSP104, SSA2, POM33, HIF1, KNS1, COX19, DPS1, MMM1, SSK1, PSR2, UBR2, SED5, AAT2, ADE16, RAD5, MLH2, STU2, FRE8, NRS1, SPT8, MNL2, REX2, LAM6, RFU1, FMP25,
CSF1, GIS3, IOC2, KIN2, AHP1, YLR111W, CFT2, MSL5, APC2, ACE2, USB1, CKI1, SLS1, PUT1, YLR152C, TAG1, RFX1, TFS1, MMR1, HCR1, COQ9, MSS51, ENT2, HRD3, CPR6,
MSC3, IFH1, VPS34, CDD1, CQD2, GSY2, HSP60, RED1, DCS1, MEC3, GUF1, GCD7, GSP1, YLR296W, ACO1, NKP2, SFH1, CHS5, VRP1, KAP95, LUG1, ATG33, DCR2, STE11, SSQ1,
SEC61, CSR1, CTF3, CCW14, ATP10, CST9, SKI2, DUS3, SFP1, DCK1, TUS1, SEN1, ECM30, CAR2, MRPL4, HMG2, YLR462W, YLR464W, YRF1-4, YRF1-5, YML133C, MSC1, RSC9, NDI1, YML119W,
NGL3, TAF8, DAT1, TSL1, RPM2, ALO1, YML083C, YML082W, TDA9, CFF1, CPR3, FPR3, TCB3, DAK1, TEM1, NTE1, CYB2, SUR7, GAL80, RSE1, CAT2, AMD1, SRC1, USA1, TSA1,
YOX1, YML6, NSE5, CVM2, PSP2, PPZ1, TRM9, UBX2, SPT5, ERG6, YAP1, CDC5, PLB1, SOK2, MAC1, MRPL3, YMR027W, RSF1, EIS1, HOF1, MSN2, ARG80, MCM1, NUP116, ERB1,
AEP1, UBX4, NAT4, MOT3, RCO1, CTF18, NAM7, ISF1, YMR084W, YMR085W, SEG1, NPL6, PGM2, MYO5, EUC1, YMR122C, EPO1, REC114, GID8, GAT2, RIM11, SIP5, YMR141C, LDO45, LDO16,
SWP1, YIM1, RIM13, CVM1, PAH1, MME1, MLH1, ALD3, ALD2, EAR1, HOT1, PAI3, SIP18, ECM5, SPT21, RGM1, HSC82, YMR196W, CLN1, TOM40, YMR206W, SKY1, ESC1, MRE11, FUS2,
BCH1, CUS1, GAD1, GTO3, YMR253C, YMR254C, PET111, TPS3, PRP24, ZDS1, DSK2, PRM15, ATR2, CAT8, HAS1, LCB1, PRC1, YME2, UBP15, UPA2, TGL3, PRE5, YMR317W, ERR3, YRF1-6,
KRE1, VNX1, ATP11, STB1, KRI1, MCK1, BXI1, YPT11, CLA4, CAF40, SEC21, WSC2, GOR1, LYP1, PIK1, POL2, NRD1, VPS75, CWC25, ATG2, ZWF1, NAR1, LAP3, KEX2, ELA1,
POP1, MGS1, RAP1, IES2, MER1, PSY2, NNR1, WHI3, YNL194C, SWT21, NPR1, RHO5, APC1, PSD1, SKO1, RIA1, CBK1, YGP1, ASI2, PGA1, YCK2, INN1, ALF1, MPF1, MEP2,
SRV2, NAM9, YNL134C, KRE33, ESBP6, NAF1, TOM70, DCP2, YNL115C, DBP2, MET4, RAS2, PHO23, RPS7B, YNL095C, APP1, YPT53, NST1, EOS1, NIS1, APJ1, MKS1, MLF3, MSK1, RNH201,
LAT1, FKH2, SUN4, AQR1, YDJ1, MTQ1, ARP5, POR1, VAC7, SLM2, YNL046W, LAP2, BOP3, BDP1, YNL034W, HHT2, SAM50, SSN8, HEF3, SPO1, YNL011C, SIS1, LST8, MRP7, HRB1,
CIT1, ATG3, LRO1, PHO91, ALG12, ABZ1, SOL1, EGO4, DBP6, ZRG17, COQ2, AGA1, PET494, FPK1, POP2, PDR18, YNR071C, HXT17, MAN2, IMA2, HXT11, HPF1, RIB4, MED7, ALR1,
MDH2, HRP1, MDY2, WSC3, PKH2, DUF1, ATG19, IRA2, YOL075C, DSC2, CRT10, MAM3, GPD2, YOL057W, DDR2, SPE2, GAL11, NTG2, YOL036W, GAS5, YAP7, MDM38, LAG2, YOL024W, IFM1,
DIS3, TAT2, HRD1, PLB3, MDM12, COQ10, CSI2, TOP1, SIN3, DNL4, TIR4, AHC1, HST3, STI1, CIN5, CUE5, WHI2, STD1, VHS3, CYT1, MSA1, VPS5, TGL5, WHI5, LPX1,
TCB1, YVC1, PTC5, TMA46, NUP1, LEU9, CEX1, AZF1, RPO31, GCY1, IDH2, SFL1, ARP8, NFI1, PUP1, MTR10, DCS2, GAC1, LAS17, GSP2, YOR186W, TUF1, MSB1, ULS1, MRM1,
DED1, MCT1, DSC3, HER1, MCP1, WTM1, ABP140, SRL1, CLP1, TUM1, RPT4, GCD1, DSE3, PNT1, HRK1, FSF1, SNF2, YPK9, MBF1, DGK1, FAA1, MYO2, PYK2, HAP5, VTS1,
NDD1, NUD1, YOR376W, FRE5, PHR1, YOR389W, YRF1-7, YPL277C, FUM1, APM1, CLN2, BBP1, YAH1, GYP5, YPL247C, RBD2, YPL245W, HSP82, USV1, PCL8, PUS1, PGC1, HRR25, TPK2, DDC1,
NAB3, GUP2, UIP4, TCO89, CUP9, COX10, SVS1, KIP2, UME1, RDS2, COX11, TBF1, DBP1, HOS3, BEM3, CAR1, SSE1, SYH1, MSD1, MSY1, NOG1, GLR1, SEC16, YPL080C, GCR1,
UBP16, YPL068C, TIM50, YPL062W, LCL1, LGE1, DIG1, CAM1, ISM1, YPL039W, PMA2, SVL3, PHO85, TRM44, CTF19, SWI1, CIP1, NCR1, AEP3, LSP1, ULA1, MRX21, SDD4, ATH1, VMA13,
PUF2, SMK1, YMC1, YPR063C, ROX1, ISA2, HOS1, MRL1, GRS2, YPR084W, NVJ2, ASR1, ISR1, RGC1, RRG8, CTR1, YPR127W, ANT1, SCD6, CTF4, RRP9, NCE102, URN1, MAY24, PIN3,
NCA2, GPH1, BSP1, VPS4, CSA1, PRP4, SEC23, DPM1, GDB1, QCR2, OPT2, ARR3, BDH2, PTA1, ERV46, CDC24, CYC3, FUN19, GIP4, MYO4, FRT2, PMT2, CCR4, PSK1, TPD3,
DEP1, CYS3, SWC3, SSA1, VPS8, TFC3, KIN3, CDC15, YAT1, YBL113C, ATP1, BRN1, TEL1, HOI1, YBL081W, SSA3, AAR2, KTI11, YBL071C, AST1, SEF1, PRX1, IAI11, PIN4, EDE1,
COR1, YBL044W, PRE7, APL3, RIB1, HEK2, SHE1, PET9, PIM1, ACH1, FMT1, SCT1, SLA1, COQ1, FLR1, GAL1, OLA1, ETR1, CDS1, YBR032W, EDS1, SCO1, CHS2, ATP3, ZTA1,
REB1, RFS1, TIP1, HSP26, AAC3, IST2, ALY2, IML2, PRY1, PRY3, NET1, MPM1, DLS1, MRPL8, COA3, LAS21, ZAP1, SDH9, MHP1, KAR2, HCA4, VPS53, YPR204W, YBR196C-A, COQ21,
YDR003W-A, CSH1, YDR246W-A, YEL076C, IMP21, YEL076C-A, YGR109W-B, YGR109W-A, YHR007C-A, YHR086W-A, NBL1, YIL134C-A, YJL136W-A, YIL082W-A, YIL046W-A, LSO1, YMR001C-A, YML100W-A, GIP2, YRF1-8, SNR57, SNR62, SNR65, SUF2, SUP5,
YNCB0016W, YNCG0021W, YNCI0008C, YNCJ0006W, YNCM0024W, YNCE0009C, YNCK0016W, YNCB0007W, YNCN0010C, SRG1, ICR1, PWR1, RUF21, YLR379W-A, YJR107C-A

Systematic name: YOR344C
Product: Tye7p
